TGFBR3 (Homo sapiens): relations recorded in PhosphoSitePlus

TGFBR3 has its phosphorylation controlled by TGFBR1 [PMID 22427868].